Organism: Bacillus subtilis 168
Source: DBTBS 4.1

Genes; Synonyms; Direction; Genome position; function, COG ID and conserved groups, where given
rapE; yqcH; +; 2659213..2660340
phrE; +; 2660330..2660464
Operon evidence: Primer extension of phrE; genome analysis
Reference: Jiang M, et al. (2000), McQuade RS, et al. (2001)
Comments:
Binding factor
Regulation; Location; Absolute position; Binding seq.(cis-element); Experimental evidence
ComA; Positive; ND; ND; ND
Jiang M, et al. (2000): RG
SigA; Promoter; -50:+10; 2660205..2660265; TCTGGAAGAGCTGGCATTGTTAGGAGGCAACCTTTTCGATTATAATGGAAAAATAGAGGAT
McQuade RS, et al. (2001): PE RG
SigH; Promoter; -50:+10; 2660209..2660268; GAAGAGCTGGCATTGTTAGGAGGCAACCTTTTCGATTATAATGGAAAAATAGAGGATAGT
McQuade RS, et al. (2001): PE RG DB
SigH; Promoter; -38:+4; 2660258..2660299; TAGAGGATAGTATCATCTGTTTCAAGAAGATGGTATATGCTC
McQuade RS, et al. (2001): PE RG DB
Terminator sequence; Absolute position; Position from stop codon; Free energy [kcal/mol]
Downstream of
CTTTAGCCGTTTCATAACGGCTTTTTCTTATTTCTA >>>>>> <<<<<<
phrE

Regulated operon: rapE-phrE
